Organism: Buchnera aphidicola subsp. Schizaphis graminum (strain Sg)

Member: Phosphatidylglycerol--prolipoprotein diacylglyceryl transferase, gene lgt (BUsg_423.1), UniProt P60968, EC 2.5.1.145
  L-cysteinyl-[prolipoprotein] + a 1,2-diacyl-sn-glycero-3-phospho-(1'-sn-glycerol) = an S-1,2-diacyl-sn-glyceryl-L-cysteinyl-[prolipoprotein] + sn-glycerol 1-phosphate + H(+) [RHEA:56712]
  Location: Cell inner membrane; Multi-pass membrane protein
  Function: Catalyzes the transfer of the diacylglyceryl group from phosphatidylglycerol to the sulfhydryl group of the N-terminal cysteine of a prolipoprotein, the first step in the formation of mature lipoproteins.
  Evidence for the pathway: by sequence model

Pathway: lipoprotein biosynthesis (diacylglyceryl transfer) (protein modification) in Buchnera aphidicola subsp. Schizaphis graminum (strain Sg).
